Organism: Saccharomyces cerevisiae S288C
EC: 6.1.1.4
Location: Cytoplasm
General function: Involved in nucleotide binding
Specific function: ATP + L-leucine + tRNA(Leu) = AMP + diphosphate + L-leucyl-tRNA(Leu)

## Pathways
Valine, leucine and isoleucine biosynthesis (ec00290)

## Reactions
L-Leucine + Adenosine triphosphate + tRNA(Leu) => Adenosine monophosphate + Pyrophosphate + Leu-tRNA(Leu)

## Metabolites
Adenosine monophosphate; Adenosine triphosphate; Pyrophosphate; L-Leucine

## Gene Ontology
Component: cell part; intracellular part; cytoplasm
Function: nucleoside binding; purine nucleoside binding; adenyl nucleotide binding; leucine-tRNA ligase activity; adenyl ribonucleotide binding; ATP binding; ligase activity, forming carbon-oxygen bonds; ligase activity, forming aminoacyl-tRNA and related compounds; aminoacyl-tRNA ligase activity; catalytic activity; nucleotide binding; ligase activity; binding
Process: cellular macromolecule biosynthetic process; translation; leucyl-tRNA aminoacylation; metabolic process; cellular macromolecule metabolic process; macromolecule metabolic process; RNA metabolic process; ncRNA metabolic process; biosynthetic process; tRNA metabolic process; tRNA aminoacylation; tRNA aminoacylation for protein translation; macromolecule biosynthetic process

## References
PMID 1398122, PMID 8948103, PMID 9169875, PMID 14562106, PMID 17563356, PMID 18407956

Protein: Leucyl-tRNA synthetase, cytoplasmic (CDC60, YPL160W, UniProt P26637); also called Leucine--tRNA ligase, LeuRS